Possible Homo sapiens genes, matched automatically to the figure's text: BID, BAD, BAX, BCL2, MDM2, CASP9, CASP3

Caption: Neuronal apoptosis network. The directed network consists of 21 vertices representing proteins and 37 edges describing the regulatory interactions between vertices. The regulatory interactions are shown, wherein activation is represented by → and inhibition by ˧. Self-degrading vertices are shown in dashed-line rectangular box. The input vertices represent survival factor, GF and death ligand, FasL shown in triangular box. The output of network was measured from readout vertices which represent DNA Repair and APOPTOSIS. The activation of Mito box denotes the initiation of mitochondrial death pathway.
Paper: HSP70 mediates survival in apoptotic cells—Boolean network prediction and experimental validation. Suhas V. Vasaikar, et al. Front Cell Neurosci. 2015;9:319. PMC4548197, F1
Pathway figure: Neuronal apoptosis network
